Reaction: 5-carboxyamino-1-(5-phospho-D-ribosyl)imidazole <-> 1-(5-Phospho-D-ribosyl)-5-amino-4-imidazolecarboxylate (SABIO-RK)

Escherichia coli: 5-(carboxyamino)imidazole ribonucleotide mutase (EC 5.4.99.18), purE (P0AG18). Source: N5-CAIR mutase: role of a CO2 binding site and substrate movement in catalysis (PMID 17298082).
  1-(5-Phospho-D-ribosyl)-5-amino-4-imidazolecarboxylate => 5-carboxyamino-1-(5-phospho-D-ribosyl)imidazole; rate law Michaelis-Menten; recombinant; pH 8, 37 °C; Km(1-(5-Phospho-D-ribosyl)-5-amino-4-imidazolecarboxylate) 2.22e-05 ± 4.6e-06 M, concentration(1-(5-Phospho-D-ribosyl)-5-amino-4-imidazolecarboxylate) 2e-06 to 0.001 M, kcat 15.6 ± 0.2 s^-1, concentration(unknown compound) 1e-09 to 1e-08 M
  1-(5-Phospho-D-ribosyl)-5-amino-4-imidazolecarboxylate => 5-carboxyamino-1-(5-phospho-D-ribosyl)imidazole
  5-carboxyamino-1-(5-phospho-D-ribosyl)imidazole => 1-(5-Phospho-D-ribosyl)-5-amino-4-imidazolecarboxylate; rate law Michaelis-Menten; recombinant; pH 7.5, 23 °C; kcat 15.5 ± 0.9 s^-1, concentration(unknown compound) 1e-09 to 1e-08 M
  5-carboxyamino-1-(5-phospho-D-ribosyl)imidazole => 1-(5-Phospho-D-ribosyl)-5-amino-4-imidazolecarboxylate
Escherichia coli: 5-(carboxyamino)imidazole ribonucleotide mutase (EC 5.4.99.18), purE (P0AG18). Source: N5-carboxyaminoimidazole ribonucleotide: evidence for a new intermediate and two new enzymatic activities in the de novo purine biosynthetic pathway of Escherichia coli (PMID 8117684).
  5-carboxyamino-1-(5-phospho-D-ribosyl)imidazole => 1-(5-Phospho-D-ribosyl)-5-amino-4-imidazolecarboxylate; recombinant; pH 7.8, 20 °C; Km(5-carboxyamino-1-(5-phospho-D-ribosyl)imidazole) 0.00014 ± 5e-05 M, concentration(5-carboxyamino-1-(5-phospho-D-ribosyl)imidazole) 5.8e-05 to 0.0014 M, concentration(unknown compound) 1.167e-07 katal l^-1, Vmax 0.001167 mol s^-1 g^-1